Pathway figure: Molecular signaling pathway of TNFR2
Paper: Targeting TNFR2 as a Novel Therapeutic Strategy for Alzheimer’s Disease. Natalia Ortí-Casañ, et al. Front Neurosci. 2019;13:49. PMC6369349, F1
Possible Homo sapiens genes, matched automatically to the figure's text: TNF, FADD, TRAF1, TRADD, TRAF2, TRAF3, TAB2, TAB3, TAB1

Caption: Molecular signaling pathway of TNFR2. The interaction of the membrane form of TNF with TNFR2 promotes cell survival through the activation of the complex signaling cascade. AIP1, ASK interacting protein 1; Akt, serine–threonine kinase; ASK1, apoptosis signal-regulating kinase 1; cFLIP, caspase-8 homolog FLICE-inhibitory protein; cIAP, cellular inhibitor of apoptosis protein; FADD, Fas-associated death domain protein; IKK, IκB kinase; IκBα, inhibitor of kappa B; JNK, c-Jun N-terminal kinase; NFκB, nuclear factor kappa B; MAPKs, phosphorylate mitogen-activated kinase; MKK, mitogen-activated protein kinase kinase; NIK, NFκB-inducing kinase; PI3K, phosphoinositide 3-kinases; RIP, receptor interacting protein; TRADD, TNF receptor-associated death domain; TRAF, TNF receptor-associated factor.
